One subsystem of Curated model of A. baumannii AB5075 (BioModels MODEL2406250009), a genome-scale metabolic model of Acinetobacter baumannii AB5075: 5 reactions and 5 genes.
The model assigns no subsystems; reactions are grouped by the KEGG pathway of their KEGG reaction, so a group may be only a fragment of its pathway.

1. 1-deoxy-D-xylulose 5-phosphate synthase, EC 2.2.1.7
   Glyceraldehyde 3-phosphate + H+ + Pyruvate => CO2 + 1-deoxy-D-xylulose 5-phosphate  (cytosol)
   Genes: ABUW_0379

2. Hydroxyethylthiazole kinase, EC 2.7.1.50
   4-Methyl-5-(2-hydroxyethyl)-thiazole + ATP => 4-Methyl-5-(2-phosphoethyl)-thiazole + ADP + H+  (cytosol)
   Genes: ABUW_1627

3. Thiamine-phosphate diphosphorylase, EC 2.5.1.3
   2-Methyl-4-amino-5-hydroxymethylpyrimidine diphosphate + 4-Methyl-5-(2-phosphoethyl)-thiazole + H+ => Diphosphate + Thiamin monophosphate  (cytosol)
   Genes: ABUW_1097

4. Thiamine-phosphate kinase, EC 2.7.4.16
   ATP + Thiamin monophosphate => ADP + Thiamine diphosphate  (cytosol)
   Genes: ABUW_0092

5. Thiamin pyrophosphatase, EC 3.6.1.15, 3.6.1.-
   H2O + Thiamine diphosphate => H+ + Phosphate + Thiamin monophosphate  (cytosol)
   Genes: ABUW_1125

Subsystem: Thiamine metabolism